Targeting Cancer Cell Ferroptosis to Reverse Immune Checkpoint Inhibitor Therapy Resistance
Targeting Cancer Cell Ferroptosis to Reverse Immune Checkpoint Inhibitor Therapy Resistance. Jingjing Deng, et al. Front Cell Dev Biol. 2022;10:818453. PMC8988234, F3

The interaction cycle of ICI therapy and ferroptosis. Activated CD8 T cells with anti-PD-L1 therapy release IFN-γ, which downregulates the expression of SLC3A2 and SLC7A11 via the IFN-γ-JAK1-STAT1 pathway and promotes cancer cell ferroptosis. Meanwhile, activated CD8 T cell mediates apoptosis of target cancer cell via Fas-FasL pathway or granzyme B-perforin pathway. The apoptotic cell expresses receptor tyrosine kinase TYRO3 on its membrane. Once TYRO3 binds to Pros1 or Gas6 expressed on apoptotic blebs, TYRO3-PI3K-AKT pathway is activated, which leads to upregulation of pro-ferroptosis genes such as SLC3A2 and GPX4, inhibition of cancer cell ferroptosis, and cancer cells resistance to anti-PD-1 therapy. Ferroptotic cancer cells are with immunogenicity, and they release DAMPs such ATP, DNA, HMGB and so on, which promote DC maturation, a critical link of cancer-immunity cycle, and finally explaining that ferroptosis helps ICI therapy. IFN-γ, interferon-γ; JAK1, Janus-activated kinase 1; STAT1, signal transducer and activator of transcription 1; Pros1, Protein S1; Gas6, growth-arrest-specific 6; PI3K, phosphatidylinositol-4,5-bisphosphate3-kinase; AKT, protein kinase B; HMGB, high mobility group protein B; DC, dendritic cell; PD-L1, programmed cell death 1; PD-L1, programmed cell death ligand 1.

Candidate Homo sapiens genes, from OCR of the figure and alias matching: SLC7A11, SLC3A2, PROS1, GAS6, TYRO3, GPX4
